MNXR203837: reaction in the MetaNetX namespace

Reaction: CMP + an N(4)-{alpha-Neu5Ac-(2->6)-beta-D-Gal-(1->4)-beta-D-GlcNAc-(1->2)-alpha-D-Man-(1->3)-[beta-D-GlcNAc-(1->4)]-[alpha-Neu5Ac-(2->6)-beta-D-Gal-(1->4)-beta-D-GlcNAc-(1->2)-alpha-D-Man-(1->6)]-beta-D-Man-(1->4)-beta-D-GlcNAc-(1->4)-[alpha-L-Fuc-(1->6)]-beta-D-GlcNAc}-L-asparaginyl-[protein] = CMP-N-acetyl-beta-neuraminate + an N(4)-{alpha-Neu5Ac-(2->6)-beta-D-Gal-(1->4)-beta-D-GlcNAc-(1->2)-alpha-D-Man-(1->3)-[beta-D-GlcNAc-(1->4)]-[beta-D-Gal-(1->4)-beta-D-GlcNAc-(1->2)-alpha-D-Man-(1->6)]-beta-D-Man-(1->4)-beta-D-GlcNAc-(1->4)-[alpha-L-Fuc-(1->6)]-beta-D-GlcNAc}-L-asparaginyl-[protein]
Not balanced or not checked.

The same reaction in each source database:
- Rhea 84039: an N(4)-{alpha-Neu5Ac-(2->6)-beta-D-Gal-(1->4)-beta-D-GlcNAc-(1->2)-alpha-D-Man-(1->3)-[beta-D-GlcNAc-(1->4)]-[beta-D-Gal-(1->4)-beta-D-GlcNAc-(1->2)-alpha-D-Man-(1->6)]-beta-D-Man-(1->4)-beta-D-GlcNAc-(1->4)-[alpha-L-Fuc-(1->6)]-beta-D-GlcNAc}-L-asparaginyl-[protein] + CMP-N-acetyl-beta-neuraminate = an N(4)-{alpha-Neu5Ac-(2->6)-beta-D-Gal-(1->4)-beta-D-GlcNAc-(1->2)-alpha-D-Man-(1->3)-[beta-D-GlcNAc-(1->4)]-[alpha-Neu5Ac-(2->6)-beta-D-Gal-(1->4)-beta-D-GlcNAc-(1->2)-alpha-D-Man-(1->6)]-beta-D-Man-(1->4)-beta-D-GlcNAc-(1->4)-[alpha-L-Fuc-(1->6)]-beta-D-GlcNAc}-L-asparaginyl-[protein] + CMP + H(+)
